A drug

Efficacy:
Antihyperkalemic

This drug is Calcium polystyrene sulfonate (JP18).
KEGG drug D03270
Also called: Argamate (TN)

Classification:
Anatomical Therapeutic Chemical (ATC) classification > V VARIOUS > V03 ALL OTHER THERAPEUTIC PRODUCTS > V03A ALL OTHER THERAPEUTIC PRODUCTS > V03AE Drugs for treatment of hyperkalemia and hyperphosphatemia > V03AE01 Polystyrene sulfonate
Therapeutic category of drugs in Japan > 2  Agents affecting individual organs > 21  Cardiovascular agents > 219  Miscellaneous > 2190  Miscellaneous
Drugs listed in the Japanese Pharmacopoeia > Chemicals

Comment:
Calcium salt of sulfonated styrene polymer
Therapeutic category: 2190
ATC code: V03AE01
Chemical structure group: DG01160
Product (DG01160): D03263<JP/US> D03270<JP>

Cross-references:
CAS: 37286-92-3
PubChem: 17397422
NIKKAJI: J203.620G
